Clz5, Flavin-dependent halogenase (MITE MITE0000524; uniprot U6A3L4, genpept AHA12077.1)

Organism: Streptomyces sp. CNH-287
Cluster: chlorizidine A (MIBiG BGC0001172)
Cofactors: FAD
Auxiliary enzymes: Clz15 (Dehydrogenase)
Dichlorination of a L-pyrrolyl-S-carrier protein intermediate in the chlorizidine A pathway. Chirality not possible due to RDKit implementation issues.

Reaction 1: halogenation. Dichlorination of L-pyrrolyl-S-Clz18
  *SC(=O)c1ccc[nH]1 => *SC(=O)c1cc(Cl)c(Cl)[nH]1 (Dichlorination of L-pyrrolyl to dichloro-L-pyrrolyl) [intermediate]
  reaction SMARTS: [#6:1]1:[#6:2]:[#7:3]:[#6:4](-[#6:6](=[#8:7])-[#16:8]-[*]):[#6:5]:1>>[#6:1]1(-[Cl]):[#6:2](-[Cl]):[#7:3]:[#6:4](-[#6:6](=[#8:7])-[#16:8]-[*]):[#6:5]:1
  evidence: Heterologous expression, Knock-out studies; doi:10.1021/ja409520v

References: doi:10.1021/ja409520v